PRR18 (Homo sapiens): relations recorded in Comparative Toxicogenomics Database

PRR18 is affected by Licochalcone B [PMID 33647349]; S-(1,2-dichlorovinyl)-L-cysteine [PMID 35811015]; aristolochic acid A [PMID 33212167]; benzo[a]pyrene [PMID 27901495]; bisphenol A [PMID 31601247]; formaldehyde [PMID 23649840]; hydroquinone O-beta-D-glucopyranoside [PMID 17103032]; iron dichloride [PMID 35984750]; kojic acid [PMID 16595896]; lipopolysaccharide [PMID 35811015].